Curated chemical-gene interactions, Comparative Toxicogenomics Database
Organism: Homo sapiens

The compound results in decreased activity of protein:
- KCNN1 (PMID 10696100)

Compound: bicuculline methiodide (MeSH C017069)
